Organism: Homo sapiens

Regulation collected from pathway and interaction resources:
ATR (Serine/threonine-protein kinase ATR) acts on [this gene product] [SPIKE; PMID 17478428]
E2F4 (Transcription factor E2F4) regulates transcription of [this gene product] [HTRIdb, PAZAR, ReMap, DoRothEA confidence B; PMID 17531812]
FOXP3 (Forkhead box protein P3) regulates transcription of [this gene product] [HTRIdb; PMID 20554955]
hsa-miR-155-5p targets the mRNA of [this gene product] [miRTarBase; PMID 21799781]
Binding partners, no direction known: ABL1 [DOMINO, SPIKE; PMID 17474147]; AURKA [HPRD, SPIKE, Wang; PMID 14603251, 17145710]; [this gene product] [HINT, HPRD; PMID 24966168, 11903063]; FYN [DOMINO, SPIKE; PMID 17474147]; NCK1 [DOMINO, SPIKE; PMID 17474147]; PIK3R1 [DOMINO, SPIKE; PMID 17474147]; PLCG1 [DOMINO, InnateDB, SPIKE; PMID 17474147]; PTPRN2 [HPRD, SPIKE; PMID 12421765, 17145710]; SLAIN2 [HINT, IntAct; PMID 26496610, 30217970, 33961781, 35271311]; SRC [DOMINO, SPIKE; PMID 17474147]; TACC1 [HINT, IntAct, Lit-BM-17, SPIKE; PMID 11903063, 14603251, 26496610, 33961781, 17145710]; TACC3 [HINT, IntAct, Wang; PMID 21297582, 26496610, 33961781]

Intercellular roles and location: intracellular

Target: CKAP5
Identifier: Q14008
Protein name: Cytoskeleton-associated protein 5